Pathway figure: Immune activity by CORT through TREM2
Paper: Corticosterone effects induced by stress and immunity and inflammation: mechanisms of communication. Jingyu Xu, et al. Front Endocrinol (Lausanne). 2025;16(NA). PMC11965140, F5
Candidate Homo sapiens genes, from OCR of the figure and alias matching: IL10, TREM2, CORT, PLCG2, MYD88, JAK2, STAT3, NLRP3, SOCS1, SOCS3

Caption: Regulation of immune activity by CORT through TREM2. Under chronic stress, CORT stimulates inflammatory signaling through Toll-like receptors (TLRs), which involving key pathways such as NF-κB, NLRP3 inflammasome, and JAK/STAT, which collectively drive the progression of inflammation. TREM2 is a crucial membrane receptor protein with immunomodulatory functions that help inhibit inflammation. However, sustained high levels of CORT disrupt the ability of immune cells to suppress inflammation by inhibiting the TREM2/PI3K/AKT signaling pathway
